ttc8 (ZFIN:ZDB-GENE-030131-8846)
Organism: Danio rerio
Type: Gene Ontology causal activity model

Annotated activities:
- ttc8 acts causally upstream of or within pigment granule aggregation in cell center [mutant phenotype: PMID 16399798]
- ttc8 acts causally upstream of or within gastrulation [mutant phenotype: PMID 20498079]
- ttc8 acts causally upstream of or within left/right pattern formation [genetic interaction, mutant phenotype: PMID 20643117]
- ttc8 acts causally upstream of or within otolith development [genetic interaction, mutant phenotype: PMID 20643117]
- ttc8 acts causally upstream of or within heart looping [mutant phenotype: PMID 16399798]
- ttc8 acts causally upstream of or within Kupffer's vesicle development [mutant phenotype: PMID 16399798]
- ttc8 acts causally upstream of or within melanosome transport [mutant phenotype: PMID 16399798]
- ttc8 acts causally upstream of or within actin filament organization [genetic interaction: PMID 20643117]
- ttc8 acts causally upstream of or within convergent extension [genetic interaction, mutant phenotype: PMID 20207966, PMID 20643117]
- ttc8 acts causally upstream of or within neural crest cell migration [mutant phenotype: PMID 18443298]
- ttc8 acts causally upstream of or within cilium assembly [genetic interaction, mutant phenotype: PMID 20643117]